A human disease entry

This disease is Abnormal pituitary gonadotropin secretion.
KEGG disease H01860
Category: Endocrine and metabolic disease

There are two pituitary gonadotropins, luteinizing hormone (LH) and follicle-stimulating hormone (FSH). Their general biological roles are the stimulation of testicular and ovarian functions via the regulation of gametogenesis and steroid hormone synthesis in the gonads. Synthesis and release of FSH is triggered by the arrival of gonadotropin-releasing hormone (GnRH) from the hypothalamus. LH is synthesized similarly within the pituitary gland, requiring the same stimulus as FSH, the GnRH from the hypothalamus. Both hypothalamic abnormalities and intrinsic pituitary abnormalities can cause an abnormal FSH/LH response to GnRH. Hypersecretion of gonadotropins are often associated with pituitary adenomas and central precocious puberty. Hyposecretion of gonadotropins in premenopausal women leads to absent menstrual cycles, infertility, vaginal dryness, and loss of some female characteristics. In men, this deficiency leads to impotence, atrophy of the testes, decreased sperm production, infertility, and loss of some male characteristics.

Classification
* Human diseases in ICD-11 classification > 05 Endocrine, nutritional or metabolic diseases > Endocrine diseases > Disorders of the pituitary hormone system > 5A61  Hypofunction or certain other specified disorders of pituitary gland

Comment
* See also H01102 Pituitary adenomas, H00937 Precocious puberty, H00255 Hypogonadotropic hypogonadism, and H01700 Hypopituitarism.

Cross-references
* ICD-11: 5A61.2
* MeSH: D006964 D007018

References
* Pierce JG and Parsons TF. Glycoprotein hormones: structure and function. Annu Rev Biochem 50:465-95 (1981) PMID:6267989
* Hanberg A. Common disorders of the pituitary gland: hyposecretion versus hypersecretion. J Infus Nurs 28:36-44 (2005) doi:10.1097/00129804-200501000-00005
* Ceccato F et al. Gonadotropin secreting pituitary adenoma associated with erythrocytosis: case report and literature review. Hormones (Athens) 13:131-9 (2014) doi:10.1007/BF03401328
